UMP biosynthesis via salvage pathway in Arabidopsis thaliana (Mouse-ear cress)

Class: Pyrimidine metabolism

Sub-pathway: UMP from uracil
Step 1 of 1: Uridine kinase-like protein 3, gene UKL3 (At1g55810), UniProt Q8VYB2, EC 2.7.1.48, 2.4.2.9
  UMP + diphosphate = 5-phospho-alpha-D-ribose 1-diphosphate + uracil [RHEA:13017]
  cytidine + ATP = CMP + ADP + H(+) [RHEA:24674]
  uridine + ATP = UMP + ADP + H(+) [RHEA:16825]
  Cofactors: Mg(2+)
  Regulation: Allosterically activated by GTP.
  Function: Involved in the pyrimidine salvage pathway. The uracil phosphoribosyltransferase (UPRT) activity, that catalyzes the conversion of uracil and 5-phospho-alpha-D-ribose 1-diphosphate (PRPP) to UMP and diphosphate, is unsure.
Step 1 of 1: Uridine kinase-like protein 4, gene UKL4 (At4g26510), UniProt O65583, EC 2.7.1.48, 2.4.2.9
  UMP + diphosphate = 5-phospho-alpha-D-ribose 1-diphosphate + uracil [RHEA:13017]
  cytidine + ATP = CMP + ADP + H(+) [RHEA:24674]
  uridine + ATP = UMP + ADP + H(+) [RHEA:16825]
  Cofactors: Mg(2+)
  Regulation: Allosterically activated by GTP.
Step 1 of 1: Uridine kinase-like protein 5, gene UKL5 (At3g27440), UniProt Q9LTY6, EC 2.7.1.48, 2.4.2.9
  UMP + diphosphate = 5-phospho-alpha-D-ribose 1-diphosphate + uracil [RHEA:13017]
  cytidine + ATP = CMP + ADP + H(+) [RHEA:24674]
  uridine + ATP = UMP + ADP + H(+) [RHEA:16825]
  Cofactors: Mg(2+)
  Regulation: Allosterically activated by GTP.
Step 1 of 1: Uracil phosphoribosyltransferase, chloroplastic, gene UPP (At3g53900), UniProt Q9M336, EC 2.4.2.9
  5-phospho-alpha-D-ribose 1-diphosphate + uracil => UMP + diphosphate [RHEA:13017] PMID:19563437
  Cofactors: Mg(2+)
  Regulation: Allosterically activated by GTP.
  Location: Plastid, chloroplast
  Function: Uracil phosphoribosyltransferase (UPRT) that catalyzes the conversion of uracil and 5-phospho-alpha-D-ribose 1-diphosphate (PRPP) to UMP and diphosphate. Is probably the only functional UPRT, since the dual-domain proteins of the UKL family seem to lack this activity.

Sub-pathway: UMP from uridine
Step 1 of 1: Uridine/cytidine kinase UKL1, chloroplastic, gene UKL1 (At5g40870), UniProt Q9FKS0, EC 2.7.1.48
  cytidine + ATP => CMP + ADP + H(+) [RHEA:24674] PMID:31101721
  uridine + ATP => UMP + ADP + H(+) [RHEA:16825] PMID:21828290, PMID:31101721, PMID:31907295
  Location: Plastid, chloroplast. Cytoplasm
  Function: Involved in the pyrimidine salvage pathway (Probable) (PubMed:21828290, PubMed:31101721, PubMed:31907295). Phosphorylates uridine to uridine monophosphate (UMP) (PubMed:21828290, PubMed:31101721, PubMed:31907295). Phosphorylates cytidine to cytidine monophosphate (CMP) (PubMed:31101721). Does not possess uracil phosphoribosyltransferase (UPRTase) activity that catalyzes the conversion of uracil and 5-phospho-alpha-D-ribose 1-diphosphate (PRPP) to UMP and diphosphate (PubMed:19563437, PubMed:21828290, PubMed:31101721).
  Evidence for the pathway: curator inference
Step 1 of 1: Uridine/cytidine kinase UKL1, chloroplastic, gene UKL2 (At3g27190), UniProt Q9LK34, EC 2.7.1.48
  cytidine + ATP => CMP + ADP + H(+) [RHEA:24674] PMID:31101721
  uridine + ATP => UMP + ADP + H(+) [RHEA:16825] PMID:21828290, PMID:31101721, PMID:31907295
  Location: Plastid, chloroplast
  Evidence for the pathway: curator inference
Step 1 of 1: Uridine kinase-like protein 3, gene UKL3 (At1g55810), UniProt Q8VYB2, EC 2.7.1.48, 2.4.2.9
  UMP + diphosphate = 5-phospho-alpha-D-ribose 1-diphosphate + uracil [RHEA:13017]
  cytidine + ATP = CMP + ADP + H(+) [RHEA:24674]
  uridine + ATP = UMP + ADP + H(+) [RHEA:16825]
  Cofactors: Mg(2+)
  Regulation: Allosterically activated by GTP.
  Function: Involved in the pyrimidine salvage pathway. The uracil phosphoribosyltransferase (UPRT) activity, that catalyzes the conversion of uracil and 5-phospho-alpha-D-ribose 1-diphosphate (PRPP) to UMP and diphosphate, is unsure.
Step 1 of 1: Uridine kinase-like protein 4, gene UKL4 (At4g26510), UniProt O65583, EC 2.7.1.48, 2.4.2.9
  UMP + diphosphate = 5-phospho-alpha-D-ribose 1-diphosphate + uracil [RHEA:13017]
  cytidine + ATP = CMP + ADP + H(+) [RHEA:24674]
  uridine + ATP = UMP + ADP + H(+) [RHEA:16825]
  Cofactors: Mg(2+)
  Regulation: Allosterically activated by GTP.
  Function: Involved in the pyrimidine salvage pathway. The uracil phosphoribosyltransferase (UPRT) activity, that catalyzes the conversion of uracil and 5-phospho-alpha-D-ribose 1-diphosphate (PRPP) to UMP and diphosphate, is unsure.
Step 1 of 1: Uridine kinase-like protein 5, gene UKL5 (At3g27440), UniProt Q9LTY6, EC 2.7.1.48, 2.4.2.9
  UMP + diphosphate = 5-phospho-alpha-D-ribose 1-diphosphate + uracil [RHEA:13017]
  cytidine + ATP = CMP + ADP + H(+) [RHEA:24674]
  uridine + ATP = UMP + ADP + H(+) [RHEA:16825]
  Cofactors: Mg(2+)
  Regulation: Allosterically activated by GTP.
  Function: Involved in the pyrimidine salvage pathway.
